MNXR184049: guluronate-specific alginate lyase

Reaction: 4-deoxy-alpha-L-erythro-hex-4-enopyranuronate-alpha-L-guluronate (MNXM148655) = ALGINATE (MNXM491175)
Not balanced or not checked.
EC numbers: 4.2.2.11 (guluronate-specific alginate lyase)

The same reaction in each source database:
- ModelSEED rxn41429: ALGINATE = 4-deoxy-alpha-L-erythro-hex-4-enopyranuronate-alpha-L-guluronate
